Organism: Homo sapiens
Source: CollecTRI
Content: signed transcription factor to target gene interactions collected from curated and text-mined resources

Activated targets (2):
- AGTR1 (angiotensin II receptor type 1): TRRUST; PMID 18603592
- IGFBP3 (insulin like growth factor binding protein 3): SIGNOR; PMID 23878061

Transcription factor: SND1 (staphylococcal nuclease and tudor domain containing 1)
